Relations of Homo sapiens FBXL13 in Comparative Toxicogenomics Database, through Pathway Commons
Gene-to-gene relations here were derived automatically, often by joining two papers through a shared chemical. They need not mean that one gene acts on the other.

FBXL13 has its expression controlled by NOG [PMID 27188386]; PPARA [PMID 19710929].
FBXL13 is affected by 17beta-estradiol [PMID 22217510]; CGP 52608 [PMID 28238834]; aflatoxin B1 [PMID 27153756]; bisphenol A [PMID 31601247]; caffeine [PMID 35688186]; cyclosporin A [PMID 20106945]; dorsomorphin [PMID 27188386]; entinostat [PMID 26272509, 27188386]; fulvestrant [PMID 31601247]; nickel atom [PMID 25583101]; norethisterone acetate [PMID 22217510]; panobinostat [PMID 27188386]; paracetamol [PMID 26690555]; phenylmercury acetate [PMID 26272509, 27188386]; pirinixic acid [PMID 19710929]; temozolomide [PMID 31758290]; triclosan [PMID 30510588]; valproic acid [PMID 24935251].
FBXL13 is in a complex with RORA.